UDP-N-acetyl-alpha-D-glucosamine biosynthesis in Desulfitobacterium hafniense (strain Y51)

Class: Nucleotide-sugar biosynthesis

Sub-pathway: N-acetyl-alpha-D-glucosamine 1-phosphate from alpha-D-glucosamine 6-phosphate (route II)
Step 2 of 2: Bifunctional protein GlmU, gene glmU (DSY0152), UniProt Q251V1, EC 2.7.7.23, 2.3.1.157
  alpha-D-glucosamine 1-phosphate + acetyl-CoA = N-acetyl-alpha-D-glucosamine 1-phosphate + CoA + H(+) [RHEA:13725]
  N-acetyl-alpha-D-glucosamine 1-phosphate + UTP + H(+) = UDP-N-acetyl-alpha-D-glucosamine + diphosphate [RHEA:13509]
  Cofactors: Mg(2+)
  Location: Cytoplasm
  Function: Catalyzes the last two sequential reactions in the de novo biosynthetic pathway for UDP-N-acetylglucosamine (UDP-GlcNAc). The C-terminal domain catalyzes the transfer of acetyl group from acetyl coenzyme A to glucosamine-1-phosphate (GlcN-1-P) to produce N-acetylglucosamine-1-phosphate (GlcNAc-1-P), which is converted into UDP-GlcNAc by the transfer of uridine 5-monophosphate (from uridine 5-triphosphate), a reaction catalyzed by the N-terminal domain.
  Evidence for the pathway: by sequence model

Sub-pathway: UDP-N-acetyl-alpha-D-glucosamine from N-acetyl-alpha-D-glucosamine 1-phosphate
Step 1 of 1: Bifunctional protein GlmU, gene glmU (DSY0152), UniProt Q251V1, EC 2.7.7.23, 2.3.1.157
  alpha-D-glucosamine 1-phosphate + acetyl-CoA = N-acetyl-alpha-D-glucosamine 1-phosphate + CoA + H(+) [RHEA:13725]
  N-acetyl-alpha-D-glucosamine 1-phosphate + UTP + H(+) = UDP-N-acetyl-alpha-D-glucosamine + diphosphate [RHEA:13509]
  Cofactors: Mg(2+)
  Location: Cytoplasm
  Function: Catalyzes the last two sequential reactions in the de novo biosynthetic pathway for UDP-N-acetylglucosamine (UDP-GlcNAc). The C-terminal domain catalyzes the transfer of acetyl group from acetyl coenzyme A to glucosamine-1-phosphate (GlcN-1-P) to produce N-acetylglucosamine-1-phosphate (GlcNAc-1-P), which is converted into UDP-GlcNAc by the transfer of uridine 5-monophosphate (from uridine 5-triphosphate), a reaction catalyzed by the N-terminal domain.
  Evidence for the pathway: by sequence model
